protein NDRG3
KEGG ortholog K27694
Symbol: NDRG3

[Functional classification]
* KEGG Orthology (KO) > Brite Hierarchies > Protein families: signaling and cellular processes > Exosome
* Exosome > Exosomal proteins > Exosomal proteins of other body fluids (saliva and urine)

[Genes in model organisms]
* Homo sapiens (human): NDRG3
* Mus musculus (house mouse): Ndrg3
* Drosophila melanogaster (fruit fly): MESK2
* Caenorhabditis elegans (nematode): ndrr-1
* Rattus norvegicus (rat): Ndrg3l1, 120101769, 120101770, Ndrg3
* Danio rerio (zebrafish): ndrg3a, ndrg3b

[References]
* Wang W et al. NDRG3 is an androgen regulated and prostate enriched gene that promotes in vitro and in vivo prostate cancer cell growth. Int J Cancer 124:521-30 (2009) doi:10.1002/ijc.23961
* Zhou RH et al. Characterization of the human NDRG gene family: a newly identified member, NDRG4, is specifically expressed in brain and heart. Genomics 73:86-97 (2001) doi:10.1006/geno.2000.6496
